A KEGG ortholog group

Reactions catalysed:
UDP-N-acetyl-D-glucosamine + di-trans,poly-cis-Undecaprenyl phosphate <=> UDP + beta-GlcNAc-P-undecaprenol (R12808)
UDP-D-galactose + di-trans,poly-cis-Undecaprenyl phosphate <=> UDP + Und-P-Gal (R12814)

Functional classification:
KEGG Orthology (KO) > Brite Hierarchies > Protein families: metabolism > Lipopolysaccharide biosynthesis proteins
Lipopolysaccharide biosynthesis proteins > O-antigen repeat unit
Glycosyltransferase reactions [br08203.html] > Galactosyltransferase reactions
Glycosyltransferase reactions [br08203.html] > N-Acetylglucosaminyltransferase reactions

The ortholog described above: polyisoprenyl-phosphate glycosyltransferase
KEGG ortholog K20534
Symbol: gtrB
EC: 2.4.-.-

Genes in model organisms:
Escherichia coli K-12 MG1655: yfdH
Bacillus subtilis subsp. subtilis 168: ykcC, ykoT
Pseudomonas aeruginosa PAO1: PA4819
Synechocystis sp. PCC 6803: sll0501, dpm1

Cross-references:
COG: COG0463
TC: 4.D.1.1
CAZy: GT2

References:
Ardiccioni C et al. Structure of the polyisoprenyl-phosphate glycosyltransferase GtrB and insights into the mechanism of catalysis. Nat Commun 7:10175 (2016) doi:10.1038/ncomms10175
Guan S et al. Functional analysis of the O antigen glucosylation gene cluster of Shigella flexneri bacteriophage SfX. Microbiology (Reading) 145 ( Pt 5):1263-1273 (1999) doi:10.1099/13500872-145-5-1263
